Regulon: RbsR regulon
Organism: Burkholderia sp. 383
Source: RegPrecise 3
Regulator type: Transcription factor
Regulation mode: repressor
Size: 5 genes in 1 operons
Method: comparative genomics reconstruction; positions are relative to the first gene's start codon
Biological process: Ribose utilization
Effector: Ribose
Regulator family: LacI
Regulator locus tag: Bcep18194_A4748
Regulog: RbsR - Burkholderia

Regulated operons:
Operon rbsB-rbsA-rbsC-rbsR-rbsK
  Site: TGGCGCAAACGTTTGCTCAC at -78 (score 6.5)
  rbsB (Bcep18194_A4745): Ribose ABC transport system, periplasmic ribose-binding protein RbsB (TC 3.A.1.2.1)
  rbsA (Bcep18194_A4746): Ribose ABC transport system, ATP-binding protein RbsA (TC 3.A.1.2.1)
  rbsC (Bcep18194_A4747): Ribose ABC transport system, permease protein RbsC (TC 3.A.1.2.1)
  rbsR (Bcep18194_A4748): Transcriptional repressor of ribose utilization, LacI family
  rbsK (Bcep18194_A4749): Ribokinase (EC 2.7.1.15)
